Reaction: H2O + Z-D-Arg-Gly-Arg-p-nitroanilide <-> 4-Nitroaniline + Z-D-Arg-Gly-Arg (SABIO-RK)

Homo sapiens: tryptase (EC 3.4.21.59). Source: The heterogeneity of mast cell tryptase from human lung and skin (PMID 12605678).
  Z-D-Arg-Gly-Arg-p-nitroanilide + H2O => Z-D-Arg-Gly-Arg + 4-Nitroaniline; tissue lung mast cell; rate law Michaelis-Menten with substrate inhibition; pH 8, 25 °C; kcat 1.9 s^-1, Km(Z-D-Arg-Gly-Arg-p-nitroanilide) 4e-05 M, Kd(Z-D-Arg-Gly-Arg-p-nitroanilide) 0.00317 M, concentration(Z-D-Arg-Gly-Arg-p-nitroanilide) 2.5e-05 to 0.004 M, kcat/Km(Z-D-Arg-Gly-Arg-p-nitroanilide) 4.45e+04 M^-1 s^-1
  Z-D-Arg-Gly-Arg-p-nitroanilide + H2O => Z-D-Arg-Gly-Arg + 4-Nitroaniline; tissue lung mast cell; rate law Michaelis-Menten with substrate inhibition; pH 8, 25 °C; kcat/Km(Z-D-Arg-Gly-Arg-p-nitroanilide) 1.82e+04 M^-1 s^-1, kcat 3 s^-1, Km(Z-D-Arg-Gly-Arg-p-nitroanilide) 0.00023 M, concentration(Z-D-Arg-Gly-Arg-p-nitroanilide) 2.5e-05 to 0.004 M, Kd(Z-D-Arg-Gly-Arg-p-nitroanilide) 0.00562 M
  H2O + Z-D-Arg-Gly-Arg-p-nitroanilide => 4-Nitroaniline + Z-D-Arg-Gly-Arg; tissue skin mast cell; rate law Substrate inhibition; pH 8, 25 °C; kcat 10.3 s^-1, Km(Z-D-Arg-Gly-Arg-p-nitroanilide) 0.00036 M, Kd(Z-D-Arg-Gly-Arg-p-nitroanilide) 0.00107 M, kcat/Km(Z-D-Arg-Gly-Arg-p-nitroanilide) 2.88e+04 M^-1 s^-1, concentration(Z-D-Arg-Gly-Arg-p-nitroanilide) 2.5e-05 to 0.004 M
  H2O + Z-D-Arg-Gly-Arg-p-nitroanilide => Z-D-Arg-Gly-Arg + 4-Nitroaniline; tissue skin mast cell; rate law Michaelis-Menten with substrate inhibition; pH 8, 25 °C; kcat 5.4 s^-1, Kd(Z-D-Arg-Gly-Arg-p-nitroanilide) 0.0326 M, concentration(Z-D-Arg-Gly-Arg-p-nitroanilide) 2.5e-05 to 0.004 M, Km(Z-D-Arg-Gly-Arg-p-nitroanilide) 0.00015 M, kcat/Km(Z-D-Arg-Gly-Arg-p-nitroanilide) 3.59e+04 M^-1 s^-1